Organism: Homo sapiens

Ligands in cell-cell communication lists:
1. ABCA1 (Phospholipid-transporting ATPase ABCA1): listed by NicheNet v2; most lists have ligand and receptor the other way round
2. HP (Haptoglobin): listed by NicheNet v2
3. PLTP (Phospholipid transfer protein): listed by NicheNet v2
4. TTR (Transthyretin): listed by NicheNet v2

Receptor: APOA1
Protein name: Apolipoprotein A-I